Organism: Homo sapiens

Complexes listed under this subunit:
- [this subunit] x12 [PDB; PDB:3uk6]

Subunit: RUVBL2